SDCBP (syndecan binding protein (syntenin))
Signalling relations curated in SPIKE. Organism: Homo sapiens.

Interacts with: WDR91 (Y2H) [PMID 16169070]; CD6 [PMID 16034076]